Organism: Homo sapiens

Regulation collected from pathway and interaction resources:
1. FOXP3 (Forkhead box protein P3) regulates transcription of [this gene product] [HTRIdb; PMID 20554955]
2. Binding partners, no direction known: FBLN1 [HPRD, SPIKE; PMID 12122015, 16713569]; FBN2 [HINT, HPRD; PMID 12122015, 33961781]

Intercellular roles and location: ecm, extracellular, secreted
NetPath pathways: Notch
SignaLink pathways: Notch

Target: MFAP5
Identifier: Q13361
Protein name: Microfibrillar-associated protein 5